MNXR113421: reaction in the MetaNetX namespace

Reaction: H(+) + O2 + NADPH + (1Z,2S)-2-methylbutanal oxime = NADP(+) + (2R)-2-hydroxy-2-methylbutanenitrile + 2 H2O
Mass and charge balanced.
Compounds:
- H(+) (MNXM1; mnx:PROTON), H, charge 1, SMILES [H+]
- O2 (MNXM735438; chebi:15379), O2, charge 0, SMILES O=O
- NADPH (MNXM738702; chebi:57783), C21H26N7O17P3, charge -4, SMILES NC(=O)C1=CN([C@@H]2O[C@H](COP(=O)([O-])OP(=O)([O-])OC[C@H]3O[C@@H](N4C=NC5=C4N=CN=C5N)[C@H](OP(=O)([O-])[O-])[C@@H]3O)[C@@H](O)[C@H]2O)C=CC1
- (1Z,2S)-2-methylbutanal oxime (MNXM741294; chebi:134629), C5H11NO, charge 0, SMILES CC[C@H](C)/C=N\O
- NADP(+) (MNXM5; chebi:58349), C21H25N7O17P3, charge -3, SMILES NC(=O)C1=CC=C[N+]([C@@H]2O[C@H](COP(=O)([O-])OP(=O)([O-])OC[C@H]3O[C@@H](N4C=NC5=C4N=CN=C5N)[C@H](OP(=O)([O-])[O-])[C@@H]3O)[C@@H](O)[C@H]2O)=C1
- (2R)-2-hydroxy-2-methylbutanenitrile (MNXM726885; chebi:60908), C5H9NO, charge 0, SMILES CC[C@@](C)(O)C#N
- H2O (WATER; mnx:WATER), H2O, charge 0, SMILES [H]O[H]

The same reaction in each source database:
- KEGG R10036: (Z)-2-Methylbutanal oxime + NADPH + H+ + Oxygen <=> (2R)-2-Hydroxy-2-methylbutanenitrile + NADP+ + 2 H2O
- ModelSEED rxn39975: NADPH + O2 + H+ + (Z)-2-methylbutanal oxime = 2 H2O + NADP + (2R)-2-Hydroxy-2-methylbutanenitrile
